A KEGG ortholog group

Reactions catalysed
5-Oxoavermectin ''2a'' aglycone + NADPH + H+ <=> Avermectin B2a aglycone + NADP+ (R06472)
5-Oxoavermectin ''1a'' aglycone + NADPH + H+ <=> Avermectin B1a aglycone + NADP+ (R06473)
5-Oxoavermectin ''2b'' aglycone + NADPH + H+ <=> Avermectin B2b aglycone + NADP+ (R06474)
5-Oxoavermectin ''1b'' aglycone + NADPH + H+ <=> Avermectin B1b aglycone + NADP+ (R06475)

Pathways
Biosynthesis of 12-, 14- and 16-membered macrolides (map00522)
Type I polyketide structures (map01052)
Metabolic pathways (map01100)
Biosynthesis of secondary metabolites (map01110)

Modules
Avermectin biosynthesis, 2-methylbutanoyl-CoA/isobutyryl-CoA => 6,8a-Seco-6,8a-deoxy-5-oxoavermectin 1a/1b aglycone => avermectin A1a/B1a/A1b/B1b (M00777)

Functional classification
KEGG Orthology (KO) > Brite Hierarchies > Protein families: metabolism > Polyketide biosynthesis proteins
Polyketide biosynthesis proteins > Polyketide tailoring proteins > Ketoreductase

This ortholog is C-5 ketoreductase.
KEGG ortholog K14373
Symbol: aveF

References
Ikeda H and Omura S. Avermectin Biosynthesis. Chem Rev 97:2591-2610 (1997) doi:10.1021/cr960023p
Ikeda H et al. Organization of the biosynthetic gene cluster for the polyketide anthelmintic macrolide avermectin in Streptomyces avermitilis. Proc Natl Acad Sci U S A 96:9509-14 (1999) doi:10.1073/pnas.96.17.9509
